DHDH (Homo sapiens): relations recorded in HumanCyc
Pathway Commons derived these pairs by rule from the database's reactions. Any PMIDs belong to those reactions, and may not test the pair.

DHDH catalyses a step that precedes the step catalysed by TYR.
DHDH controls consumption of (1R,2R)-cyclohexa-3,5-diene-1,2-diol; D-xylopyranose.
DHDH controls production of D-xylono-1,5-lactone; catechol.